Pathway: D-galactose 6-phosphate degradation
Organism: Streptococcus pyogenes serotype M1

Class: Carbohydrate metabolism

Sub-pathway: D-tagatose 6-phosphate from D-galactose 6-phosphate
Step 1 of 1: Galactose-6-phosphate isomerase subunit LacA 1, gene lacA1 (SPy_1708), UniProt Q99YH1, EC 5.3.1.26
  aldehydo-D-galactose 6-phosphate = keto-D-tagatose 6-phosphate [RHEA:13033]
  Evidence for the pathway: by sequence model
Step 1 of 1: Galactose-6-phosphate isomerase subunit LacA 2, gene lacA2 (SPy_1923), UniProt Q99Y12, EC 5.3.1.26
  aldehydo-D-galactose 6-phosphate = keto-D-tagatose 6-phosphate [RHEA:13033]
  Evidence for the pathway: by sequence model
Step 1 of 1: Galactose-6-phosphate isomerase subunit LacB 1, gene lacB1 (SPy_1707), UniProt Q99YH2, EC 5.3.1.26
  aldehydo-D-galactose 6-phosphate = keto-D-tagatose 6-phosphate [RHEA:13033]
  Evidence for the pathway: by sequence model
Step 1 of 1: Galactose-6-phosphate isomerase subunit LacB 2, gene lacB2 (SPy_1922), UniProt Q99Y13, EC 5.3.1.26
  aldehydo-D-galactose 6-phosphate = keto-D-tagatose 6-phosphate [RHEA:13033]
  Evidence for the pathway: by sequence model
